Organism: Salmonella agona (strain SL483)

Sub-pathway: isopentenyl diphosphate from 1-deoxy-D-xylulose 5-phosphate
Step 2 of 6: 2-C-methyl-D-erythritol 4-phosphate cytidylyltransferase, gene ispD (SeAg_B3055), UniProt B5F411, EC 2.7.7.60
  2-C-methyl-D-erythritol 4-phosphate + CTP + H(+) = 4-CDP-2-C-methyl-D-erythritol + diphosphate [RHEA:13429]
  Evidence for the pathway: by sequence model
Step 3 of 6: 4-diphosphocytidyl-2-C-methyl-D-erythritol kinase, gene ispE (SeAg_B1359), UniProt B5F4H2, EC 2.7.1.148
  4-CDP-2-C-methyl-D-erythritol + ATP = 4-CDP-2-C-methyl-D-erythritol 2-phosphate + ADP + H(+) [RHEA:18437]
  Evidence for the pathway: by sequence model
Step 4 of 6: 2-C-methyl-D-erythritol 2,4-cyclodiphosphate synthase, gene ispF (SeAg_B3054), UniProt B5F410, EC 4.6.1.12
  4-CDP-2-C-methyl-D-erythritol 2-phosphate = 2-C-methyl-D-erythritol 2,4-cyclic diphosphate + CMP [RHEA:23864]
  Cofactors: a divalent metal cation
  Function: Involved in the biosynthesis of isopentenyl diphosphate (IPP) and dimethylallyl diphosphate (DMAPP), two major building blocks of isoprenoid compounds. Catalyzes the conversion of 4-diphosphocytidyl-2-C-methyl-D-erythritol 2-phosphate (CDP-ME2P) to 2-C-methyl-D-erythritol 2,4-cyclodiphosphate (ME-CPP) with a corresponding release of cytidine 5-monophosphate (CMP).
  Evidence for the pathway: by sequence model
Step 5 of 6: 4-hydroxy-3-methylbut-2-en-1-yl diphosphate synthase (flavodoxin), gene ispG (SeAg_B2675), UniProt B5F198, EC 1.17.7.3
  (2E)-4-hydroxy-3-methylbut-2-enyl diphosphate + oxidized [flavodoxin] + H2O + 2 H(+) = 2-C-methyl-D-erythritol 2,4-cyclic diphosphate + reduced [flavodoxin] [RHEA:43604]
  Cofactors: [4Fe-4S] cluster
  Evidence for the pathway: by sequence model
Step 6 of 6: 4-hydroxy-3-methylbut-2-enyl diphosphate reductase, gene ispH (SeAg_B0055), UniProt B5F728, EC 1.17.7.4
  isopentenyl diphosphate + 2 oxidized [2Fe-2S]-[ferredoxin] + H2O = (2E)-4-hydroxy-3-methylbut-2-enyl diphosphate + 2 reduced [2Fe-2S]-[ferredoxin] + 2 H(+) [RHEA:24488]
  dimethylallyl diphosphate + 2 oxidized [2Fe-2S]-[ferredoxin] + H2O = (2E)-4-hydroxy-3-methylbut-2-enyl diphosphate + 2 reduced [2Fe-2S]-[ferredoxin] + 2 H(+) [RHEA:24825]
  Cofactors: [4Fe-4S] cluster
  Function: Catalyzes the conversion of 1-hydroxy-2-methyl-2-(E)-butenyl 4-diphosphate (HMBPP) into a mixture of isopentenyl diphosphate (IPP) and dimethylallyl diphosphate (DMAPP). Acts in the terminal step of the DOXP/MEP pathway for isoprenoid precursor biosynthesis.
  Evidence for the pathway: by sequence model

Pathway: isopentenyl diphosphate biosynthesis via DXP pathway (isoprenoid biosynthesis) in Salmonella agona (strain SL483).
